MNXR204067: reaction in the MetaNetX namespace

Reaction: 7-beta-OH-gliclazide-glucuronide (MNXM1560297) [side 1] = 7-beta-OH-gliclazide-glucuronide (MNXM1560297) [side 2]
Mass and charge balanced. Transport between compartments.

The same reaction in each source database:
- VMH 7BHGLZGLCitr: 7-beta-OH-gliclazide-glucuronide [endoplasmic reticulum] => 7-beta-OH-gliclazide-glucuronide [cytosol]
- VMH 7BHGLZGLCt: 7-beta-OH-gliclazide-glucuronide [extracellular] => 7-beta-OH-gliclazide-glucuronide [cytosol]
- VMH 7BHGLZGLCtev: 7-beta-OH-gliclazide-glucuronide [cytosol] => 7-beta-OH-gliclazide-glucuronide [extracellular]
- VMH 7BHGLZGLCtex: 7-beta-OH-gliclazide-glucuronide [extracellular] => 7-beta-OH-gliclazide-glucuronide [periplasm]
